Reaction class: C1a-C1x:*-N1y:N1y-N1y; N1b-N1y:*-C1x:C1c+C8y-C1y+C8y
KEGG reaction class RC01607 (atom-type changes at the reaction centre, the different atoms and the matched atoms)

Substrate-product pairs
5,10-Methylenetetrahydromethanopterin / 5-Methyl-5,6,7,8-tetrahydromethanopterin

Reactions
5,10-Methylenetetrahydromethanopterin + Reduced coenzyme F420 <=> 5-Methyl-5,6,7,8-tetrahydromethanopterin + Coenzyme F420 (R04464)

Pathways
Methane metabolism (rn00680)
Metabolic pathways (rn01100)
Microbial metabolism in diverse environments (rn01120)
Carbon metabolism (rn01200)

Orthologs
5,10-methylenetetrahydromethanopterin reductase [EC:1.5.98.2] (K00320)
